Organism: Pseudomonas aeruginosa PAO1
Location: Unknown
General function: protein secretion by the type VI secretion system

Gene Ontology
Process: protein secretion by the type VI secretion system

Protein: OrfX (orfX, PA1664)